Apobec3 (MGI:MGI:1933111)
GO-CAM causal activity model. Organism: Mus musculus.

Annotated activities:
- Apobec3 acts causally upstream of or within hematopoietic progenitor cell differentiation [genetic interaction: PMID 24029230]
- Apobec3 acts causally upstream of or within regulation of viral life cycle [mutant phenotype: PMID 293683]
- Apobec3 acts causally upstream of or within regulation of defense response to virus [mutant phenotype: PMID 293683]